Complex: LIN2-LIN7 complex
Species: Homo sapiens
Database: CORUM
Description: It was earlier described that LIN-2/CASK and LIN-7 form a complex and localize to the basolateral surfaces of renal epithelia and MDCK (Madin-Darby canine kidney) cells (PMID:10710551).
Functions: morphogenesis of an epithelium; protein targeting; intracellular protein transport; axis specification; protein transport; epithelial cell differentiation; anisotropic cell growth
Cell line: HEK 293 cells, epithelium
Purification: pull down
Reference: PMID 11865057

Subunits (2):
- CASK (calcium/calmodulin dependent serine protein kinase): Peripheral plasma membrane protein CASK
- LIN7A (lin-7 cell polarity scaffold A): Protein lin-7 homolog A
